Kinetic measurements of one enzymatic reaction
Aromatoleum aromaticum: phenylacetaldehyde dehydrogenase (EC 1.2.1.39), ebA4954 (Q5P171). Source: Simultaneous involvement of a tungsten-containing aldehyde:ferredoxin oxidoreductase and a phenylacetaldehyde dehydrogenase in anaerobic phenylalanine metabolism (PMID 24214948).
  forward direction; rate law Michaelis-Menten; recombinant; 28 °C; concentration(Phenylacetaldehyde) 0 to 2e-05 M, Vmax 0.00105 katal g^-1, concentration(NAD+) 0.001 M, Km(Phenylacetaldehyde) 1.8e-05 M, kcat/Km(Phenylacetaldehyde) 3e+06 M^-1 s^-1, kcat 53 s^-1
  forward direction; rate law Hill Cooperativity; recombinant; 28 °C; concentration(Phenylacetaldehyde) 0 to 2e-05 M, Vmax 0.0006333 katal g^-1, kcat/S_half(Phenylacetaldehyde) 4.2e+06 M^-1 s^-1, Hill coefficient(Phenylacetaldehyde) 1.8, kcat 32 s^-1, S_half(Phenylacetaldehyde) 7.6e-06 M, concentration(NAD+) 0.001 M
  forward direction; rate law Hill Cooperativity with substrate inhibition; recombinant; 28 °C; S_half(Phenylacetaldehyde) 8.1e-06 M, Ki(Phenylacetaldehyde) 6.9e-05 M, kcat 37 s^-1, concentration(Phenylacetaldehyde) 0 to 0.0002 M, concentration(NAD+) 0.001 M, kcat/S_half(Phenylacetaldehyde) 4.5e+06 M^-1 s^-1, Hill coefficient(Phenylacetaldehyde) 2, Vmax 0.0007333 katal g^-1
  forward direction; rate law Michaelis-Menten; recombinant; 28 °C; kcat/Km(NAD+) 1e+05 M^-1 s^-1, kcat 46.2 s^-1, concentration(Phenylacetaldehyde) 2.5e-05 M, Km(NAD+) 0.000441 M
Bos taurus: aldehyde dehydrogenase (NAD+) (EC 1.2.1.3).
  forward direction; rate law Michaelis-Menten; concentration(Phenylacetaldehyde) 0 to 0.000563 M, kcat/Km(Phenylacetaldehyde) 3.949e+05 M^-1 s^-1, Vmax 1.217e-05 mol s^-1 g^-1, Km(Phenylacetaldehyde) 3.52e-06 M, kcat 1.39 s^-1
Equus caballus: aldehyde dehydrogenase (NAD+) (EC 1.2.1.3), ALDH2 (P12762). Source: Horse liver aldehyde dehydrogenase. Purification and characterization of two isozymes (PMID 1244351).
  forward direction; tissue liver; rate law Michaelis-Menten; recombinant; pH 7, 25 °C; concentration(Phenylacetaldehyde) 0.001 M, Vmax 4.117e-06 mol s^-1 g^-1, Km(Phenylacetaldehyde) 4e-06 M, concentration(NAD+) 0.001 M
  forward direction; tissue liver; rate law Michaelis-Menten; recombinant; pH 7, 25 °C; concentration(Phenylacetaldehyde) 0.001 M, Km(Phenylacetaldehyde) 3e-07 M, concentration(NAD+) 0.001 M, Vmax 8.167e-06 mol s^-1 g^-1
Escherichia coli: aminobutyraldehyde dehydrogenase (EC 1.2.1.19), patD (P77674). Source: Crystal structure and kinetics identify Escherichia coli YdcW gene product as a medium-chain aldehyde dehydrogenase (PMID 15381418).
  forward direction; recombinant; pH 7.7, 22 °C; concentration(unknown compound) 5e-07 to 1e-06 M, concentration(Phenylacetaldehyde) 0 to 0.1 M, Vmax 1.433 ± 1.283 s^-1, Vmax/Km(Phenylacetaldehyde) 10 M^-1 s^-1, Km(Phenylacetaldehyde) 0.14 ± 0.15 M, concentration(NAD+) 0.0005 M
  forward direction; recombinant; pH 7.7, 22 °C; concentration(Phenylacetaldehyde) 0.005 M, Km(NAD+) 5e-05 ± 1e-05 M, concentration(NAD+) 0 to 0.001 M, concentration(unknown compound) 5e-07 to 1e-06 M, Vmax 0.025 ± 0.0015 s^-1
Homo sapiens: aldehyde dehydrogenase (NAD+) (EC 1.2.1.3). Source: Kinetics and Specificity of Human Liver Aldehyde Dehydrogenases toward Aliphatic, Aromatic, and Fused Polycyclic Aldehydes (PMID 8605195).
  forward direction; tissue liver; pH 9.5, 25 °C; kcat 50 ± 5.667 s^-1, Km(Phenylacetaldehyde) 5.5e-06 ± 1.2e-06 M
Homo sapiens: aldehyde dehydrogenase (NAD+) (EC 1.2.1.3), ALDH2 (P05091). Source: Human aldehyde dehydrogenase: kinetic identification of the isozyme for which biogenic aldehydes and acetaldehyde compete (PMID 3526948).
  forward direction; tissue liver; rate law Michaelis-Menten; pH 7, 25 °C; concentration(NAD+) 0.0005 M, Vmax 5e-06 mol s^-1 g^-1, Km(Phenylacetaldehyde) 6e-07 M
Homo sapiens: aldehyde dehydrogenase (NAD+) (EC 1.2.1.3), ALDH2 (P05091). Source: Kinetics and Specificity of Human Liver Aldehyde Dehydrogenases toward Aliphatic, Aromatic, and Fused Polycyclic Aldehydes (PMID 8605195).
  forward direction; tissue liver; pH 9.5, 25 °C; kcat 30 ± 3.333 s^-1, Km(Phenylacetaldehyde) 2.9e-08 ± 4e-09 M
Homo sapiens: aldehyde dehydrogenase (NAD+) (EC 1.2.1.3), ADH1A (P07327). Source: Human aldehyde dehydrogenase: kinetic identification of the isozyme for which biogenic aldehydes and acetaldehyde compete (PMID 3526948).
  forward direction; tissue liver; rate law Michaelis-Menten; pH 7, 25 °C; Km(Phenylacetaldehyde) 1.5e-06 M, concentration(NAD+) 0.0005 M, Vmax 5.167e-06 mol s^-1 g^-1
Rattus norvegicus: aldehyde dehydrogenase (NAD+) (EC 1.2.1.3).
  forward direction; rate law Michaelis-Menten; pH 9.6, 25 °C; Vmax 3.517e-06 mol s^-1 g^-1, concentration(NAD+) 0.001 M, Km(Phenylacetaldehyde) 6.4e-07 M
Rattus norvegicus: aldehyde dehydrogenase (NAD+) (EC 1.2.1.3). Source: Rat liver aldehyde dehydrogenase. I. Isolation and characterization of four high Km normal liver isozymes (PMID 6480593).
  forward direction; tissue liver; concentration(NAD+) 0.001 M, Vmax 0.000109 mol s^-1 g^-1, concentration(Phenylacetaldehyde) 0.005 M
  forward direction; tissue liver; concentration(NAD+) 0.001 M, Vmax 0.0001042 mol s^-1 g^-1, concentration(Phenylacetaldehyde) 0.005 M
  forward direction; tissue liver; Vmax 6.957e-05 mol s^-1 g^-1, concentration(NAD+) 0.001 M, concentration(Phenylacetaldehyde) 0.005 M

Reaction: NAD+ + H2O + Phenylacetaldehyde <-> NADH + H+ + Phenylacetic acid (SABIO-RK)